H2AC1 (histone cluster 1, H2aa)
Signalling relations curated in SPIKE. Organism: Homo sapiens.

Member of: H2A (family)
Interacts with: BRD7 [PMID 12489984]